EC 3.7.1.9: 2-hydroxymuconate-6-semialdehyde hydrolase (BRENDA) (part 1 of 2)
Reaction: 2-hydroxymuconate-6-semialdehyde + H2O = formate + 2-oxopent-4-enoate
Class: Hydrolases > Acting on carbon-carbon bonds > In ketonic substances
Synonyms: 1H-3-Hydroxy-4-oxoquinaldine 2,4-dioxygenase, hydrolase, 2-hydroxymuconate semialdehyde, 2-hydroxy-6-oxohepta-2,4-dienoate hydrolase, 2-hydroxymuconate semialdehyde hydrolase, 2-hydroxymuconic semialdehyde hydrolase, HMSH, HOD hydrolase, XylF, HOD, CumD, meta-cleavage product hydrolase, TodF, meta-cleavage compound hydrolase, 2-hydroxy-6-oxo-7-methylocta-2,4-dienoate hydrolase, MfhA, 2-hydroxymuconate-semialdehyde hydrolase, 2-hydroxy-6-oxo-7-methylocta-2,4-dienoate, 6-isopropyl-HODA hydrolase, hydroxymuconic semialdehyde hydrolase, HcdC
BRENDA pathways: aerobic toluene degradation; phenol degradation
KEGG pathways: Benzoate degradation; Microbial metabolism in diverse environments
MetaCyc pathways: catechol degradation to 2-hydroxypentadienoate I

Protein in Pseudomonas fluorescens: IP01 [Jun 2006a]; IPO1 [Saku 2002a]; cumD (P96965) [Jun 2006b, Saku 2002b]
Natural substrates and products in Pseudomonas fluorescens: 2-hydroxy-6-oxo-7-methylocta-2,4-dienoate + H2O -> ? [Saku 2002b]
Substrates and products in Pseudomonas fluorescens: 2-hydroxy-6-oxo-6-phenylhexa-2,4-dienoate + H2O -> ? [Jun 2006a]; 2-hydroxy-6-oxo-7-methylocta-2,4-dienoate + H2O -> ? [Jun 2006a, Saku 2002a, Jun 2006b]; 2-hydroxy-6-oxohepta-2,4-dienoate + H2O -> ? [Jun 2006a, Saku 2002a]; 2-hydroxy-6-oxoocta-2,4-dienoate + H2O -> ? [Jun 2006a, Saku 2002a]; can not hydrolyze 2-hydroxy-6-oxo-6-phenylhexa-2,4-dienoate [Jun 2006a]; 2-hydroxy-6-oxo-6-phenylhexa-2,4-dienoate + H2O -> ? (slight hydrolysis) [Saku 2002a]; 2-hydroxy-6-oxo-6-phenylhexa-2,4-dienoate + H2O -> ? (slight hydrolytic activity) [Saku 2002b]
Inhibitors (-) in Pseudomonas fluorescens: PMSF (0.01 mM strongly inhibits, CumD activity being undetectable) [Saku 2002a]
KM in Pseudomonas fluorescens: 0.00045 mM for 2-hydroxy-6-oxo-6-phenylhexa-2,4-dienoate (mutant I199V) [Jun 2006a]; 0.0008 mM for 2-hydroxy-6-oxo-7-methylocta-2,4-dienoate (mutant S34G) [Jun 2006a]; 0.0014 mM for 2-hydroxy-6-oxo-7-methylocta-2,4-dienoate (mutant I199V) [Jun 2006a]; 0.0017 mM for 2-hydroxy-6-oxo-6-phenylhexa-2,4-dienoate (mutant A129/I199V) [Jun 2006a]; 0.0018 mM for 2-hydroxy-6-oxoocta-2,4-dienoate (mutant A129V) [Jun 2006a]; 0.002 mM for 2-hydroxy-6-oxoocta-2,4-dienoate (mutant V227I) [Jun 2006a]; 0.0022 mM for 2-hydroxy-6-oxo-6-phenylhexa-2,4-dienoate (wild-type) [Jun 2006a]; 0.0023 mM for 2-hydroxy-6-oxoocta-2,4-dienoate (mutant I199V) [Jun 2006a]; 0.0024 mM for 2-hydroxy-6-oxoocta-2,4-dienoate (mutant A129/V227I) [Jun 2006a]; 0.0025 mM for 2-hydroxy-6-oxohepta-2,4-dienoate (mutant S34A) [Jun 2006a]; 0.0026 mM for 2-hydroxy-6-oxohepta-2,4-dienoate (mutant S34G) [Jun 2006a]; 0.0027 mM for 2-hydroxy-6-oxoocta-2,4-dienoate (mutant F104M) [Jun 2006a]; 0.0028 mM for 2-hydroxy-6-oxohepta-2,4-dienoate (mutant V227I) [Jun 2006a]; 0.0031 mM for 2-hydroxy-6-oxoocta-2,4-dienoate (mutant S34A) [Jun 2006a]; 0.0035 mM for 2-hydroxy-6-oxo-7-methylocta-2,4-dienoate (mutant A129/I199V) [Jun 2006a]; 0.0035 mM for 2-hydroxy-6-oxohepta-2,4-dienoate (mutant I199V) [Jun 2006a]; 0.0039 mM for 2-hydroxy-6-oxohepta-2,4-dienoate (mutant F104M) [Jun 2006a]; 0.004 mM for 2-hydroxy-6-oxo-7-methylocta-2,4-dienoate (mutant F104M) [Jun 2006a]; 0.0042 mM for 2-hydroxy-6-oxoocta-2,4-dienoate (mutant S34G) [Jun 2006a]; 0.0048 mM for 2-hydroxy-6-oxohepta-2,4-dienoate (mutant A129/I199V) [Jun 2006a]; 0.0049 mM for 2-hydroxy-6-oxo-6-phenylhexa-2,4-dienoate (mutant V227I) [Jun 2006a]; 0.0049 mM for 2-hydroxy-6-oxo-7-methylocta-2,4-dienoate (mutant V227I) [Jun 2006a]; 0.005 mM for 2-hydroxy-6-oxoocta-2,4-dienoate (mutant A129/I199V) [Jun 2006a]; 0.005 mM for 2-hydroxy-6-oxo-7-methylocta-2,4-dienoate (mutant S34A) [Jun 2006a]; 0.0055 mM for 2-hydroxy-6-oxohepta-2,4-dienoate (mutant A129/V227I) [Jun 2006a]; 0.0056 mM for 2-hydroxy-6-oxo-7-methylocta-2,4-dienoate (mutant A129V) [Jun 2006a]; 0.0058 mM for 2-hydroxy-6-oxo-6-phenylhexa-2,4-dienoate (mutant A129/V227I) [Jun 2006a]; 0.0078 mM for 2-hydroxy-6-oxo-7-methylocta-2,4-dienoate (wild-type) [Jun 2006a]; 0.0089 mM for 2-hydroxy-6-oxohepta-2,4-dienoate (wild-type) [Jun 2006a]; 0.0098 mM for 2-hydroxy-6-oxohepta-2,4-dienoate (mutant A129V) [Jun 2006a]; 0.01 mM for 2-hydroxy-6-oxo-7-methylocta-2,4-dienoate (mutant A129/V227I) [Jun 2006a]
KM in Pseudomonas fluorescens: 0.01 mM for 2-hydroxy-6-oxo-6-phenylhexa-2,4-dienoate (mutant A129V) [Jun 2006a]; 0.011 mM for 2-hydroxy-6-oxoocta-2,4-dienoate (wild-type) [Jun 2006a]; 0.00074 mM for 2-hydroxy-6-oxo-6-phenylhexa-2,4-dienoate [Saku 2002a]; 0.0073 mM for 2-hydroxy-6-oxo-7-methylocta-2,4-dienoate (150 mM phosphate, 25°C, pH 7.5) [Saku 2002a]; 0.009 mM for 2-hydroxy-6-oxohepta-2,4-dienoate [Saku 2002a]; 0.0095 mM for 2-hydroxy-6-oxoocta-2,4-dienoate [Saku 2002a]; 0.0073 mM for 2-hydroxy-6-oxo-7-methylocta-2,4-dienoate (150 mM phosphate buffer, at pH 7.5 and 25°C) [Saku 2002b]
kcat in Pseudomonas fluorescens: 0.002 s-1 for 2-hydroxy-6-oxo-6-phenylhexa-2,4-dienoate (mutant A129/V227I) [Jun 2006a]; 0.01 s-1 for 2-hydroxy-6-oxo-6-phenylhexa-2,4-dienoate (mutant A129/I199V) [Jun 2006a]; 0.01 s-1 for 2-hydroxy-6-oxo-6-phenylhexa-2,4-dienoate (mutant A129V) [Jun 2006a]; 0.02 s-1 for 2-hydroxy-6-oxo-6-phenylhexa-2,4-dienoate (mutant I199V) [Jun 2006a]; 0.02 s-1 for 2-hydroxy-6-oxo-6-phenylhexa-2,4-dienoate (mutant V227I) [Jun 2006a]; 0.037 s-1 for 2-hydroxy-6-oxo-6-phenylhexa-2,4-dienoate (wild-type) [Jun 2006a]; 0.3 s-1 for 2-hydroxy-6-oxohepta-2,4-dienoate (mutant S34A) [Jun 2006a]; 0.73 s-1 for 2-hydroxy-6-oxo-7-methylocta-2,4-dienoate (mutant A129/V227I) [Jun 2006a]; 1.3 s-1 for 2-hydroxy-6-oxoocta-2,4-dienoate (mutant S34A) [Jun 2006a]; 1.5 s-1 for 2-hydroxy-6-oxohepta-2,4-dienoate (mutant S34G) [Jun 2006a]; 3.3 s-1 for 2-hydroxy-6-oxo-7-methylocta-2,4-dienoate (mutant A129/I199V) [Jun 2006a]; 4.55 s-1 for 2-hydroxy-6-oxo-7-methylocta-2,4-dienoate (mutant A129/I199V) [Jun 2006a]; 6.4 s-1 for 2-hydroxy-6-oxo-7-methylocta-2,4-dienoate (mutant F104M) [Jun 2006a]; 6.5 s-1 for 2-hydroxy-6-oxohepta-2,4-dienoate (mutant F104M) [Jun 2006a]; 6.7 s-1 for 2-hydroxy-6-oxo-7-methylocta-2,4-dienoate (mutant S34A) [Jun 2006a]; 8.1 s-1 for 2-hydroxy-6-oxo-7-methylocta-2,4-dienoate (mutant S34G) [Jun 2006a]; 8.4 s-1 for 2-hydroxy-6-oxoocta-2,4-dienoate (mutant S34G) [Jun 2006a]; 15.4 s-1 for 2-hydroxy-6-oxoocta-2,4-dienoate (mutant F104M) [Jun 2006a]; 19 s-1 for 2-hydroxy-6-oxohepta-2,4-dienoate (mutant A129/I199V) [Jun 2006a]; 19.5 s-1 for 2-hydroxy-6-oxohepta-2,4-dienoate (wild-type) [Jun 2006a]; 20 s-1 for 2-hydroxy-6-oxo-7-methylocta-2,4-dienoate (mutant V227I) [Jun 2006a]; 23.1 s-1 for 2-hydroxy-6-oxo-7-methylocta-2,4-dienoate (wild-type) [Jun 2006a]; 24 s-1 for 2-hydroxy-6-oxoocta-2,4-dienoate (mutant A129/V227I) [Jun 2006a]; 25 s-1 for 2-hydroxy-6-oxo-7-methylocta-2,4-dienoate (mutant A129V) [Jun 2006a]; 29 s-1 for 2-hydroxy-6-oxohepta-2,4-dienoate (mutant A129/V227I) [Jun 2006a]; 29 s-1 for 2-hydroxy-6-oxo-7-methylocta-2,4-dienoate (mutant I199V) [Jun 2006a]; 35 s-1 for 2-hydroxy-6-oxoocta-2,4-dienoate (mutant A129/I199V) [Jun 2006a]; 37 s-1 for 2-hydroxy-6-oxoocta-2,4-dienoate (mutant I199V) [Jun 2006a]; 38 s-1 for 2-hydroxy-6-oxohepta-2,4-dienoate (mutant I199V) [Jun 2006a]; 42.4 s-1 for 2-hydroxy-6-oxoocta-2,4-dienoate (wild-type) [Jun 2006a]; 52 s-1 for 2-hydroxy-6-oxohepta-2,4-dienoate (mutant V227I) [Jun 2006a]; 75 s-1 for 2-hydroxy-6-oxoocta-2,4-dienoate (mutant A129V) [Jun 2006a]
kcat in Pseudomonas fluorescens: 78 s-1 for 2-hydroxy-6-oxoocta-2,4-dienoate (mutant V227I) [Jun 2006a]; 81 s-1 for 2-hydroxy-6-oxohepta-2,4-dienoate (mutant A129V) [Jun 2006a]; 0.03 s-1 for 2-hydroxy-6-oxo-6-phenylhexa-2,4-dienoate [Saku 2002a]; 18 s-1 for 2-hydroxy-6-oxohepta-2,4-dienoate [Saku 2002a]; 21 s-1 for 2-hydroxy-6-oxo-7-methylocta-2,4-dienoate (150 mM phosphate, 25°C, pH 7.5) [Saku 2002a]; 41 s-1 for 2-hydroxy-6-oxoocta-2,4-dienoate [Saku 2002a]; 21 s-1 for 2-hydroxy-6-oxo-7-methylocta-2,4-dienoate (150 mM phosphate buffer, at pH 7.5 and 25°C) [Saku 2002b]
Specific activity in Pseudomonas fluorescens: 6.1 µmol/min/mg (S103A mutant) [Saku 2002a]
Variants in Pseudomonas fluorescens: A129V (improved catalytic efficiency than the wild type enzyme, possesses a more appropiate binding pocket for substrates with smaller C6 substituents) [Jun 2006a]; A129V/I199V/V227I (combination of mutations incompatible for correct folding) [Jun 2006a]; F104M (mutation does not have any significant effect on enzyme characteristics) [Jun 2006a]; I199V (improved catalytic efficiency than the wild type enzyme) [Jun 2006a]; I199V/V2271 (combination of mutations incompatible for correct folding) [Jun 2006a]; S34A (lower Km and turnover rates compared to wild-type) [Jun 2006a]; S34G (lower Km and turnover rates compared to wild-type) [Jun 2006a]; V227I (improved catalytic efficiency than the wild type enzyme) [Jun 2006a]; D224A (aggregates into inclusion bodies and thus can not be purified) [Saku 2002a]; H252A (aggregates into inclusion bodies and thus can not be purified) [Saku 2002a]; S103A (has 600000fold lower activity than that of the wild-type enzyme, can be found in the soluble fraction and thus can be purified) [Saku 2002a]; A129V (the kcat/Km value of the single mutant is higher than that of the wild type enzyme. The mutant shows the highest kcat/Km value for 2-hydroxy-6-oxohepta-2,4-dienoate) [Jun 2006b]; I199V (the kcat/Km value of the single mutant is higher than that of the wild type enzyme) [Jun 2006b]; V227I (the kcat/Km value of the single mutant is higher than that of the wild type enzyme) [Jun 2006b]; S103A (the mutant has 100000fold lower activity than that of the wild type enzyme) [Saku 2002b]
Subunits in Pseudomonas fluorescens: dimer (2 * 32000, SDS-PAGE, 2 * 31489, amino acid sequence) [Saku 2002a]; homodimer (2 * 32000, SDS-PAGE) [Saku 2002b]
Molecular weight in Pseudomonas fluorescens: 31489 Da (2 * 32000, SDS-PAGE, 2 * 31489, amino acid sequence) [Saku 2002a]; 32000 Da (2 * 32000, SDS-PAGE, 2 * 31489, amino acid sequence) [Saku 2002a]; 58000 Da (gel filtration) [Saku 2002a]
pH optimum in Pseudomonas fluorescens: 8 [Saku 2002a, Saku 2002b]
Temperature optimum in Pseudomonas fluorescens: 47.5 °C [Saku 2002a]
Temperature range in Pseudomonas fluorescens: 5-60 °C (full enzyme activity up to 20°C for 30 min, and ca. 80% between 30 and 50°C, almost completely inactivated above 60°C) [Saku 2002a]
pH stability in Pseudomonas fluorescens: 7-9 [Saku 2002a]; 7-9 (the enzyme activity is stable between pH 7.0 and 9.0) [Saku 2002b]
Thermal stability in Pseudomonas fluorescens: 4 °C (stable for 3 days) [Saku 2002a]
Crystal structure in Pseudomonas fluorescens: A129V mutant, at 1.65 A resolution, crystals of the A129V mutant isomorphous with the S103A crystals [Jun 2006a]; mutant enzyme A129V, vapor diffusion method [Jun 2006b]
Cloning in Pseudomonas fluorescens: into pUC119 and overexpression in Escherichia coli [Saku 2002a]; expressed in Escherichia coli [Saku 2002b]
Purification in Pseudomonas fluorescens: to homogeneity, gel filtration [Saku 2002a]
Names used in Pseudomonas fluorescens: CumD [Jun 2006a, Saku 2002a, Jun 2006b, Saku 2002b]; meta-cleavage product hydrolase [Jun 2006a, Jun 2006b]; 2-hydroxy-6-oxo-7-methylocta-2,4-dienoate hydrolase [Saku 2002a]; meta-cleavage compound hydrolase [Saku 2002a]; 2-hydroxy-6-oxo-7-methylocta-2,4-dienoate [Saku 2002b]; 6-isopropyl-HODA hydrolase [Saku 2002b]

Protein in Pseudomonas putida: studied in [Horn 1991, Diaz 1995, Duggleby 1986]; F1 [Jun 2006a]
Natural substrates and products in Pseudomonas putida: enzyme of meta-cleavage pathway for the metabolism of benzoic acids to Krebs-cycle intermediates [Horn 1991]; enzyme of the hydrolytic branch of the meta-cleavage pathway for the catabolism of catechol and alkyl-substituted catechols [Diaz 1995]; enzyme is part of the pathway for the catabolism of toluene and m-xylene and p-xylene [Duggleby 1986]
Substrates and products in Pseudomonas putida: 3-methylcatechol ring-fission product + H2O -> ? [Diaz 1995]; catechol ring-fission product + H2O -> ? [Diaz 1995]; 2-hydroxy-6-oxohepta-2,4-dienoate + H2O -> ? [Duggleby 1986, Jun 2006a]; 2-hydroxymuconate semialdehyde + H2O -> formate + 2-oxopent-4-enoate [Duggleby 1986]; 3-allylcatechol ring-fission product + H2O -> ? (meta-cleavage product resulting from the action of catechol 2,3-oxygenase upon 3-allylcatechol) [Duggleby 1986]; 3-ethylcatechol ring-fission product + H2O -> ? (meta-cleavage product resulting from the action of catechol 2,3-oxygenase upon 3-ethylcatechol) [Duggleby 1986]; 3-methylcatechol ring-fission product + H2O -> ? (meta-cleavage product resulting from the action of catechol 2,3-oxygenase upon 3-methylcatechol) [Duggleby 1986]; 3-propylcatechol ring-fission product + H2O -> ? (meta-cleavage product resulting from the action of catechol 2,3-oxygenase upon 3-propylcatechol) [Duggleby 1986]; 4-chlorocatechol ring-fission product + H2O -> ? (meta-cleavage product resulting from the action of catechol 2,3-oxygenase upon 4-chlorocatechol) [Duggleby 1986]; 4-ethylcatechol ring-fission product + H2O -> ? (meta-cleavage product resulting from the action of catechol 2,3-oxygenase upon 4-ethylcatechol) [Duggleby 1986]; 4-methylcatechol ring-fission product + H2O -> ? (meta-cleavage product resulting from the action of catechol 2,3-oxygenase upon 4-methylcatechol) [Duggleby 1986]; 4-propylcatechol ring-fission product + H2O -> ? (meta-cleavage product resulting from the action of catechol 2,3-oxygenase upon 4-propylcatechol) [Duggleby 1986]; catechol ring-fission product + H2O -> ? (meta-cleavage product resulting from the action of catechol 2,3-oxygenase upon catechol) [Duggleby 1986]; meta-cleavage product resulting from the action of catechol 2,3-oxygenase upon 3-allylcatechol + H2O -> ? [Duggleby 1986]; meta-cleavage product resulting from the action of catechol 2,3-oxygenase upon 3-ethylcatechol + H2O -> ? [Duggleby 1986]; meta-cleavage product resulting from the action of catechol 2,3-oxygenase upon 3-methylcatechol + H2O -> ? [Duggleby 1986]; meta-cleavage product resulting from the action of catechol 2,3-oxygenase upon 3-propylcatechol + H2O -> ? [Duggleby 1986]; meta-cleavage product resulting from the action of catechol 2,3-oxygenase upon 4-chlorocatechol + H2O -> ? [Duggleby 1986]; meta-cleavage product resulting from the action of catechol 2,3-oxygenase upon 4-ethylcatechol + H2O -> ? [Duggleby 1986]
Substrates and products in Pseudomonas putida: meta-cleavage product resulting from the action of catechol 2,3-oxygenase upon 4-methylcatechol + H2O -> ? [Duggleby 1986]; meta-cleavage product resulting from the action of catechol 2,3-oxygenase upon 4-propylcatechol + H2O -> ? [Duggleby 1986]; meta-cleavage product resulting from the action of catechol 2,3-oxygenase upon catechol + H2O -> ? [Duggleby 1986]; 2-hydroxy-6-oxo-7-methylocta-2,4-dienoate + H2O -> ? [Jun 2006a]; 2-hydroxy-6-oxoocta-2,4-dienoate + H2O -> ? [Jun 2006a]; can not hydrolyze 2-hydroxy-6-oxo-6-phenylhexa-2,4-dienoate [Jun 2006a]
Inhibitors (-) in Pseudomonas putida: 3,4-dichloroisocoumarin [Diaz 1995]; diethyl dicarbonate [Diaz 1995]; diisopropyl fluorophosphate [Diaz 1995]; NEM [Diaz 1995]; phenylmethylsulfonyl fluoride [Diaz 1995]; tosyl-Phe chloromethyl ketone [Diaz 1995]; AgNO3 [Duggleby 1986]; CuCl2 [Duggleby 1986]; iodoacetamide [Duggleby 1986]; PCMB [Duggleby 1986]; sodium arsenite [Duggleby 1986]
KM in Pseudomonas putida: 0.0075 mM for 3-methylcatechol ring-fission product (mutant F108M) [Diaz 1995]; 0.0076 mM for 3-methylcatechol ring-fission product (mutant S152A) [Diaz 1995]; 0.0134 mM for 3-methylcatechol ring-fission product (mutant H249A) [Diaz 1995]; 0.0136 mM for 3-methylcatechol ring-fission product [Diaz 1995]; 0.023 mM for 3-methylcatechol ring-fission product (mutant H36A) [Diaz 1995]; 0.085 mM for catechol ring-fission product [Diaz 1995]; 0.14 mM for catechol ring-fission product (mutant H36A) [Diaz 1995]; 0.155 mM for catechol ring-fission product (mutant S152A) [Diaz 1995]; 0.231 mM for catechol ring-fission product (mutant H249A) [Diaz 1995]; 0.35 mM for catechol ring-fission product (mutant F108M) [Diaz 1995]; 0.005 mM for meta-cleavage product resulting from the action of catechol 2,3-oxygenase upon 3-propylcatechol [Duggleby 1986]; 0.01 mM for meta-cleavage product resulting from the action of catechol 2,3-oxygenase upon 4-methylcatechol [Duggleby 1986]; 0.015 mM for meta-cleavage product resulting from the action of catechol 2,3-oxygenase upon 3-ethylcatechol [Duggleby 1986]; 0.022 mM for meta-cleavage product resulting from the action of catechol 2,3-oxygenase upon 4-ethylcatechol [Duggleby 1986]; 0.023 mM for meta-cleavage product resulting from the action of catechol 2,3-oxygenase upon 4-propylcatechol [Duggleby 1986]; 0.03 mM for meta-cleavage product resulting from the action of catechol 2,3-oxygenase upon catechol [Duggleby 1986]; 0.036 mM for meta-cleavage product resulting from the action of catechol 2,3-oxygenase upon 3-methylcatechol [Duggleby 1986]; 0.037 mM for meta-cleavage product resulting from the action of catechol 2,3-oxygenase upon 3-allylcatechol [Duggleby 1986]; 0.122 mM for meta-cleavage product resulting from the action of catechol 2,3-oxygenase upon 4-chlorocatechol [Duggleby 1986]; 0.015 mM for 2-hydroxy-6-oxoocta-2,4-dienoate [Jun 2006a]; 0.017 mM for 2-hydroxy-6-oxohepta-2,4-dienoate [Jun 2006a]; 0.022 mM for 2-hydroxy-6-oxo-7-methylocta-2,4-dienoate [Jun 2006a]
kcat in Pseudomonas putida: 0.41 s-1 for 2-hydroxy-6-oxo-7-methylocta-2,4-dienoate [Jun 2006a]; 14 s-1 for 2-hydroxy-6-oxoocta-2,4-dienoate [Jun 2006a]; 35 s-1 for 2-hydroxy-6-oxohepta-2,4-dienoate [Jun 2006a]
Specific activity in Pseudomonas putida: 48 µmol/min/mg [Duggleby 1986]
Variants in Pseudomonas putida: C254S (1% of the activity of wild-type enzyme, expressed at lower levels than the other mutant enzymes) [Diaz 1995]; D228A (activity below detection) [Diaz 1995]; D65V (activity below detection. Unstable, decreases in cellular extrects after 10 min) [Diaz 1995]; F108M (18% of the activity of wild-type enzyme, enzyme displays greater thermostability than the wild-type enzyme) [Diaz 1995]; H249A (26% of the activity of wild-type enzyme, expressed at lower levels than the other mutant enzymes, severe decrease in protein stability compared to wild-type enzyme) [Diaz 1995]; H256A (activity below detection) [Diaz 1995]; H36A (15% of the activity of wild-type enzyme, severe decrease in protein stability over that of the wild-type enzyme) [Diaz 1995]; S107A (activity below detection) [Diaz 1995]; S107C (0.44% of the activity of wild-type enzyme) [Diaz 1995]; S152A (80% of the activity of wild-type enzyme, severe decrease in protein stability over that of the wild-type enzyme) [Diaz 1995]
Subunits in Pseudomonas putida: dimer (2 * 31000-33000, SDS-PAGE after denaturation with 2-mercaptoethanol and urea) [Duggleby 1986]
Molecular weight in Pseudomonas putida: 30600 Da (N-terminal sequence analysis) [Horn 1991]; 65000 Da (gel filtration) [Duggleby 1986]
pH optimum in Pseudomonas putida: 7-7.5 [Duggleby 1986]
pH stability in Pseudomonas putida: 7-8 (optimal stability at pH 7-8, rapid loss of activity below pH 5 and above pH 9.5) [Duggleby 1986]
Thermal stability in Pseudomonas putida: 42 °C (wild-type enzyme loses 50% of its activity after 15 min, mutant enzyme H36A loses 50% of its initial activity after 1.6 min, mutant enzyme F108M loses 60% of its initial activity after 60 min, mutant enzyme S152A loses 50% of its initial activity after 2.2 min, mutant enzyme H249A loses 50% of its initial activity after 1.1 min) [Diaz 1995]
Cloning in Pseudomonas putida: expression in Escherichia coli [Horn 1991]
Names used in Pseudomonas putida: meta-cleavage product hydrolase [Jun 2006a]; TodF [Jun 2006a]

Protein in Pseudomonas sp.: CF600 [Nordlund 1990]; AW-2 [Aoki 1997]; pheD (G3KFX4) (gene pheD encoded in the phe lower operon of the TOU catabolic pathway) [Bertini 2013]
Natural substrates and products in Pseudomonas sp.: 2-hydroxymuconate 6-semialdehyde + H2O -> formate + 2-oxopent-4-enoate (metabolism of 2-hydroxymuconate 6-semialdehyde through HMS hydrolase is predominant compared to metabolism by HMS dehydrogenase) [Aoki 1997]; 2-hydroxy-5-methylmuconate-6-semialdehyde + H2O -> ? [Bertini 2013]; 2-hydroxy-6-oxohepta-2,4-dienoate + H2O -> formate + 2-oxopent-4-enoate [Bertini 2013]; 2-hydroxymuconate-6-semialdehyde + H2O -> formate + 2-oxopent-4-enoate [Bertini 2013]
Substrates and products in Pseudomonas sp.: 2-hydroxymuconate semialdehyde + H2O -> formate + 2-oxopent-4-enoate (2-hydroxymuconate semialdehyde) [Aoki 1997]; 2-hydroxy-5-methylmuconate-6-semialdehyde + H2O -> ? (prepared from 4-methylcatechol) [Bertini 2013]; 2-hydroxy-6-oxohepta-2,4-dienoate + H2O -> formate + 2-oxopent-4-enoate (prepared from 3-methylcatechol, best substrate) [Bertini 2013]; 2-hydroxymuconate-6-semialdehyde + H2O -> formate + 2-oxopent-4-enoate (prepared from catechol) [Bertini 2013]; the enzyme shows the ability to hydrolyze all the three ring cleavage products from catechols although with different efficiency [Bertini 2013]
KM in Pseudomonas sp.: steady-state kinetic analysis [Bertini 2013]; 0.0164 mM for 2-hydroxy-6-oxohepta-2,4-dienoate (recombinant enzyme, pH 7.5, 25°C) [Bertini 2013]; 0.2315 mM for 2-hydroxy-5-methylmuconate-6-semialdehyde (recombinant enzyme, pH 7.5, 25°C) [Bertini 2013]; 0.232 mM for 2-hydroxymuconate-6-semialdehyde (recombinant enzyme, pH 7.5, 25°C) [Bertini 2013]
kcat in Pseudomonas sp.: 1.15 s-1 for 2-hydroxy-5-methylmuconate-6-semialdehyde (recombinant enzyme, pH 7.5, 25°C) [Bertini 2013]; 18.2 s-1 for 2-hydroxymuconate-6-semialdehyde (recombinant enzyme, pH 7.5, 25°C) [Bertini 2013]; 36.53 s-1 for 2-hydroxy-6-oxohepta-2,4-dienoate (recombinant enzyme, pH 7.5, 25°C) [Bertini 2013]
kcat/KM in Pseudomonas sp.: 50 mM-1 s-1 for 2-hydroxy-5-methylmuconate-6-semialdehyde (recombinant enzyme, pH 7.5, 25°C) [Bertini 2013]; 780 mM-1 s-1 for 2-hydroxymuconate-6-semialdehyde (recombinant enzyme, pH 7.5, 25°C) [Bertini 2013]; 2200 mM-1 s-1 for 2-hydroxy-6-oxohepta-2,4-dienoate (recombinant enzyme, pH 7.5, 25°C) [Bertini 2013]
Specific activity in Pseudomonas sp.: 1.18 µmol/min/mg (purified recombinant enzyme, substrate 2-hydroxy-5-methylmuconate-6-semialdehyde, pH 7.5, 25°C) [Bertini 2013]; 3.87 µmol/min/mg (purified recombinant enzyme, substrate 2-hydroxymuconate-6-semialdehyde, pH 7.5, 25°C) [Bertini 2013]; 28.4 µmol/min/mg (purified recombinant enzyme, substrate 2-hydroxy-6-oxohepta-2,4-dienoate, pH 7.5, 25°C) [Bertini 2013]
Function in Pseudomonas sp.: evolution (DNA sequence analysis shows the gene order within the operons to be pheCDEFGHI (phe operon) and xyl-likeQKIH (xyl-like operon), identical to the order found for the isofunctional genes of meta operons in the toluene/xylene pathway of TOL plasmid pWW0 from Pseudomonas putida mt-2 and the phenol/methylphenol pathway of pVIl50 from Pseudomonas sp. CF600. The nucleotide and the deduced amino acid sequences are homologous to the equivalent gene and enzyme sequences from other Pseudomonas meta pathways, sequence analyses and homology studies) [Bertini 2013]; metabolism (the hydrolytic branch of the TOU catabolic pathway involves direct formation of 2-hydroxypent-2,4-dienoate from the meta-cleavage product of catechol catalyzed by the enzyme. Catabolism of 3-methylcatechol and catechol through the hydrolytic branch and the oxalocrotonate branch, respectively, overview) [Bertini 2013]; genetic analysis of the Pseudomonas sp. OX1 TOU meta pathway involving the enzyme [Bertini 2013]
Subunits in Pseudomonas sp.: x * 30965, calculation from nucleotide sequence [Nordlund 1990]; x * 30000, recombinant enzyme, SDS-PAGE, x * 31323.5, sequence calculation [Bertini 2013]
Molecular weight in Pseudomonas sp.: 30965 Da (x * 30965, calculation from nucleotide sequence) [Nordlund 1990]; 30000 Da (x * 30000, recombinant enzyme, SDS-PAGE, x * 31323.5, sequence calculation) [Bertini 2013]
pH optimum in Pseudomonas sp.: 7.5 (assay at) [Bertini 2013]
Temperature optimum in Pseudomonas sp.: 25 °C (assay at) [Bertini 2013]
pI in Pseudomonas sp.: 5.93 (sequence calculation) [Bertini 2013]
Cloning in Pseudomonas sp.: gene pheD encoded in the phe lower operon of the TOU catabolic pathway, DNA and amino acid sequence determination and analysis, genetic organization, recombinant expression in Escherichia coli strain JM109 [Bertini 2013]
Purification in Pseudomonas sp.: recombinant enzyme from Escherichia coli strain JM109 by anion exchange chromatography and gel filtration [Bertini 2013]
Names used in Pseudomonas sp.: 2-hydroxymuconic semialdehyde hydrolase [Bertini 2013]; HMSH [Bertini 2013]

Protein in Cupriavidus necator: ATCC 17707 [Bayly 1987]
Substrates and products in Cupriavidus necator: 2-hydroxy-5-methyl-6-oxohepta-2,4-dienoate + H2O -> ? (no activity with isoenzyme HODHI, 41% of the activity with 2-hydroxy-6-oxohepta-2,4-dienoate, isoenzyme HODHII) [Bayly 1987]; 2-hydroxy-5-methyl-muconic semialdehyde + H2O -> ? (3% of the activity with 2-hydroxy-6-oxohepta-2,4-dienoate, isoenzyme HODHI. 5% of the activity with 2-hydroxy-6-oxohepta-2,4-dienoate, isoenzyme HODHI) [Bayly 1987]; 2-hydroxy-6-oxohepta-2,4-dienoate + H2O -> ? [Bayly 1987]; 2-hydroxy-7-methyl-6-oxoocta-2,4-dienoate + H2O -> ? (149% of the activity with 2-hydroxy-6-oxohepta-2,4-dienoate, isoenzyme HODHI, no activity with isoenzyme HODHII) [Bayly 1987]; 2-hydroxymuconate semialdehyde + H2O -> formate + 2-oxopent-4-enoate (31% of the activity with 2-hydroxy-6-oxohepta-2,4-dienoate, isoenzyme HODHI. 12% of the activity with 2-hydroxy-6-oxohepta-2,4-dienoate, isoenzyme HODHII) [Bayly 1987]
Activators (+) in Cupriavidus necator: Mn2+ (isoenzyme HODHI is inhibited, isoenzyme HODHII is activated) [Bayly 1987]
Inhibitors (-) in Cupriavidus necator: Cu2+ [Bayly 1987]; Mn2+ (isoenzyme HODHI is inhibited, isoenzyme HODHII is activated) [Bayly 1987]; PCMB [Bayly 1987]; Zn2+ [Bayly 1987]
KM in Cupriavidus necator: 0.0012 mM for 2-hydroxy-6-oxohepta-2,4-dienoate (isoenzyme HODHII) [Bayly 1987]; 0.058 mM for 2-hydroxy-6-oxohepta-2,4-dienoate (isoenzyme HODHI) [Bayly 1987]; 0.36 mM for 2-hydroxymuconic semialdehyde (isoenzyme HODHI) [Bayly 1987]; 62 mM for 2-hydroxymuconic semialdehyde (isoenzyme HODHII) [Bayly 1987]
Specific activity in Cupriavidus necator: 10.1 µmol/min/mg (isoenzyme HODHII) [Bayly 1987]; 17.4 µmol/min/mg (isoenzyme HODHI) [Bayly 1987]
Subunits in Cupriavidus necator: trimer (3 * 34400, isoenzyme HODHI, SDS-PAGE of 2-mercaptoethanol reduced enzyme) [Bayly 1987]; trimer (3 * 36700, isoenzyme HODHII, Alcaligenes eutrophus, SDS-PAGE of 2-mercaptoethanol reduced enzyme) [Bayly 1987]
Molecular weight in Cupriavidus necator: 34400 Da (3 * 34400, isoenzyme HODHI, SDS-PAGE of 2-mercaptoethanol reduced enzyme) [Bayly 1987]; 36700 Da (3 * 36700, isoenzyme HODHII, Alcaligenes eutrophus, SDS-PAGE of 2-mercaptoethanol reduced enzyme) [Bayly 1987]; 104000 Da (sedimentation equilibrium analysis) [Bayly 1987]; 116000 Da (isozyme HODHII, sedimentation equilibrium analysis) [Bayly 1987]
pH optimum in Cupriavidus necator: 8.6 [Bayly 1987]
pH range in Cupriavidus necator: 5-10 (pH 7.6: 75-80% of the activity at pH 8.6, pH 9.0: marked decrease in activity above pH 9.0, similar pH profile of both isoenzymes) [Bayly 1987]
Thermal stability in Cupriavidus necator: 45 °C (isoenzyme HODHII is inactivated after 2 min, isoenzyme HODHI is inactivated after 4 min) [Bayly 1987]
Purification in Cupriavidus necator: ATCC 17707, strain 345, isozyme HODHII: TOL-like plasmid encoded enzyme, strain RA1012, isozyme HODHI: chromosomally-encoded enzyme [Bayly 1987]

Protein in Flavobacterium sp.: ATCC27551 [Khajamohiddin 2006]
Substrates and products in Flavobacterium sp.: 2-hydroxy-5-methylmuconic semialdehyde + H2O -> ? [Khajamohiddin 2006]; 2-hydroxy-6-oxohepta-2,4-dienoate + H2O -> ? [Khajamohiddin 2006]; 2-hydroxymuconic semialdehyde + H2O -> ? [Khajamohiddin 2006]
Metals and ions in Flavobacterium sp.: Fe2+, Ca2+, Cu2+, Mg2+, Mn2+, Co2+, Li2+, and Zn2+ have no effect [Khajamohiddin 2006]
Activators (+) in Flavobacterium sp.: EDTA has no effect [Khajamohiddin 2006]
Inhibitors (-) in Flavobacterium sp.: DEPC (inhibits by 82%) [Khajamohiddin 2006]; N-ethylmaleimide and p-chloromercuribenzoate show no significant effect [Khajamohiddin 2006]; PMSF (inhibits by 75%) [Khajamohiddin 2006]
KM in Flavobacterium sp.: 0.0048 mM for 2-hydroxy-6-oxohepta-2,4-dienoate [Khajamohiddin 2006]; 0.0057 mM for 2-hydroxymuconic semialdehyde [Khajamohiddin 2006]; 0.0074 mM for 2-hydroxy-5-methylmuconic semialdehyde [Khajamohiddin 2006]
kcat in Flavobacterium sp.: 16 s-1 for 2-hydroxy-5-methylmuconic semialdehyde [Khajamohiddin 2006]; 42 s-1 for 2-hydroxymuconic semialdehyde [Khajamohiddin 2006]; 57 s-1 for 2-hydroxy-6-oxohepta-2,4-dienoate [Khajamohiddin 2006]
Subunits in Flavobacterium sp.: homotetramer (4 * 30000, SDS-PAGE) [Khajamohiddin 2006]
Molecular weight in Flavobacterium sp.: 30000 Da (4 * 30000, SDS-PAGE) [Khajamohiddin 2006]; 120000 Da (gel filtration) [Khajamohiddin 2006]
pH optimum in Flavobacterium sp.: 8.5 [Khajamohiddin 2006]
Temperature optimum in Flavobacterium sp.: 75 °C (loses just 20% activity after incubation for 2 hours) [Khajamohiddin 2006]
Temperature range in Flavobacterium sp.: 5-85 °C (above 75°C enzyme activity declines rapidly) [Khajamohiddin 2006]
Storage in Flavobacterium sp.: -20°C, 20% glycerol, 15 days [Khajamohiddin 2006]
Cloning in Flavobacterium sp.: overexpression as an N-terminal His-tag from pSM12 in Escherichia coli BL21(DE3), or from plasmid pSM13 in Pseudomonas aeruginosa PAO1161 [Khajamohiddin 2006]
Purification in Flavobacterium sp.: by affinity chromatography [Khajamohiddin 2006]
Application in Flavobacterium sp.: molecular biology (orf234, encoding an alpha/beta hydrolase, which is distantly related to the meta-fission product hydrolases such as XylF, PhnD, and CumD) [Khajamohiddin 2006]
Names used in Flavobacterium sp.: meta-cleavage product hydrolase [Khajamohiddin 2006]; MfhA [Khajamohiddin 2006]

References:
[Horn 1991] Horn, J.M.; Harayama, S.; Timmis, K.N. DNA sequence determination of the TOL plasmid (pWW0) xylGFJ genes of Pseudomonas putida: implications for the evolution of aromatic catabolism (1991), Mol. Microbiol., 5, 2459-2474.
[Diaz 1995] Diaz, E.; Timmis, K.N. Identification of functional residues in a 2-hydroxymuconic semialdehyde hydrolase. A new member of the alpha/beta hydrolase-fold family of enzymes which cleaves carbon-carbon bonds (1995), J. Biol. Chem., 270, 6403-6411.
[Nordlund 1990] Nordlund, I.; Shingler, V. Nucleotide sequences of the meta-cleavage pathway enzymes 2-hydroxymuconic semialdehyde dehydrogenase and 2-hydroxymuconic semialdehyde hydrolase from Pseudomonas CF600 (1990), Biochim. Biophys. Acta, 1049, 227-230.
[Bayly 1987] Bayly, R.C.; Diberardino, D.; Hughes, E.J.L.; Skurray, R.A. The purification and properties of two isofunctional 2-hydroxy-6-oxohepta-2,4-dienoate hydrolase from Alcaligenes eutrophus strain 345 (1987), J. Gen. Microbiol., 133, 815-822.
[Duggleby 1986] Duggleby, C.J.; Williams, P.A. Purification and some properties of the 2-hydroxy-6-oxohepta-2,4-dienoate hydrolase (2-hydroxymuconic semialdehyde hydrolase) encoded by the TOL plasmid pWW0 from Pseudomonas putida mt-2 (1986), J. Gen. Microbiol., 132, 717-726.
[Aoki 1997] Aoki, K.; Kodama, N.; Murakami, S.; Shinke, R. A high level of accumulation of 2-hydroxymuconic 6-semialdehyde from aniline by the transpositional mutant Y-2 of Pseudomonas species AW-2 (1997), Microbiol. Res., 152, 129-135.
[Khajamohiddin 2006] Khajamohiddin, S.; Babu, P.S.; Chakka, D.; Merrick, M.; Bhaduri, A.; Sowdhamini, R.; Siddavattam, D. A novel meta-cleavage product hydrolase from Flavobacterium sp. ATCC27551 (2006), Biochem. Biophys. Res. Commun., 351, 675-681.
[Jun 2006a] Jun, S.; Fushinobu, S.; Nojiri, H.; Omori, T.; Shoun, H.; Wakagi, T. Improving the catalytic efficiency of a meta-cleavage product hydrolase (CumD) from Pseudomonas fluorescens IP01 (2006), Biochim. Biophys. Acta, 1764, 1159-1166.
[Saku 2002a] Saku, T.; Fushinobu, S.; Jun, J.S.; Ikeda, N.; Nojiri, H.; Yamane, H.; Omori, T.; Wakagi, T. Purification, characterization, and steady-state kinetics of a meta-cleavage compound hydrolase from Pseudomonas fluorescens IPO1 (2002), J. Biosci. Bioeng., 93, 568-574.
[Bertini 2013] Bertini, L.; Cafaro, V.; Proietti, S.; Caporale, C.; Capasso, P.; Caruso, C.; Di Donato, A. Deepening TOL and TOU catabolic pathways of Pseudomonas sp. OX1: cloning, sequencing and characterization of the lower pathways (2013), Biochimie, 95, 241-250.
[Jun 2006b] Jun, S.Y.; Fushinobu, S.; Nojiri, H.; Omori, T.; Shoun, H.; Wakagi, T. Improving the catalytic efficiency of a meta-cleavage product hydrolase (CumD) from Pseudomonas fluorescens IP01 (2006), Biochim. Biophys. Acta, 1764, 1159-1166 .
[Saku 2002b] Saku, T.; Fushinobu, S.; Jun, S.; Ikeda, N.; Nojiri, H.; Yamane, H.; Omori, T.; Wakagi, T. Purification, characterization, and steady-state kinetics of a meta-cleavage compound hydrolase from Pseudomonas fluorescens IP01 (2002), J. Biosci. Bioeng., 93, 568-574 .